HOM2 (SGD:S000002565)
GO-CAM causal activity model. Organism: Saccharomyces cerevisiae S288C.

Annotated activities:
- HOM2 has aspartate-semialdehyde dehydrogenase (NADP+) activity [direct assay: PMID 4145650]
- HOM2 acts in L-homoserine biosynthetic process [mutant phenotype: PMID 4380684]
- HOM2 acts in L-threonine biosynthetic process [mutant phenotype: PMID 4380684]
- HOM2 acts in L-methionine biosynthetic process [mutant phenotype: PMID 4380684]
Other statements:
- HOM2 (located in cytoplasm) [high throughput direct assay: PMID 14562095]
- HOM2 (located in nucleus) [high throughput direct assay: PMID 14562095]
- HOM2 (located in plasma membrane) [high throughput direct assay: PMID 16622836]